Curated chemical-gene interactions, Comparative Toxicogenomics Database
Organism: Mus musculus

Interactions in context:
- the compound inhibits the reaction [ABCB1A protein results in increased secretion of fluorexon] (PMID 12235267)
- the compound inhibits the reaction [TNF protein results in increased expression of MADCAM1 protein] (PMID 12388057)

Effects on cell and tissue processes:
- the compound results in decreased xenobiotic metabolic process, in Intestines, Microsomes (PMID 12695342)
- [the compound results in decreased xenobiotic metabolic process] which results in decreased chemical synthesis of 1-hydroxymethylmidazolam, in Intestines, Microsomes (PMID 12695342)
- [the compound results in decreased xenobiotic metabolic process] which results in decreased chemical synthesis of 4-hydroxymidazolam, in Intestines, Microsomes (PMID 12695342)
- [the compound results in decreased xenobiotic metabolic process] which results in decreased hydroxylation of Midazolam, in Intestines, Microsomes (PMID 12695342)

Compound: Troleandomycin (MeSH D014217)
